RHEA:48656: 5-hydroxy-(6E,8Z,11Z,14Z)-eicosatetraenoate + reduced [NADPH--hemoprotein reductase] + O2 = 5,20-dihydroxy-(6E,8Z,11Z,14Z)-eicosatetraenoate + oxidized [NADPH--hemoprotein reductase] + H2O + H(+)

Participants:
- 5-hydroxy-(6E,8Z,11Z,14Z)-eicosatetraenoate [5-HETE(1−)]: CHEBI:65341; formula C20H31O3, charge -1; SMILES CCCCC/C=C\C/C=C\C/C=C\C=C\C(O)CCCC(=O)[O-]
- reduced [NADPH--hemoprotein reductase]: GENERIC:11964; reactive part FMNH2 (CHEBI:57618)
- O2 [dioxygen]: CHEBI:15379; formula O2, charge 0; SMILES O=O
- 5,20-dihydroxy-(6E,8Z,11Z,14Z)-eicosatetraenoate [5,20-DiHETE(1−)]: CHEBI:90715; formula C20H31O4, charge -1; SMILES O=C([O-])CCCC(O)/C=C/C=C\C/C=C\C/C=C\CCCCCO
- oxidized [NADPH--hemoprotein reductase]: GENERIC:11965; reactive part FMN (CHEBI:58210)
- H2O [water]: CHEBI:15377; formula H2O, charge 0; SMILES O
- H(+) [hydron]: CHEBI:15378; formula H, charge 1; SMILES [H+]
Reaction SMILES (left to right): CCCCC/C=C\C/C=C\C/C=C\C=C\C(O)CCCC(=O)[O-].CC1=C(C)C=C2C(=C1)NC1=C(NC(=O)NC1=O)N2C[C@H](O)[C@H](O)[C@H](O)COP(=O)([O-])[O-].O=O>>O=C([O-])CCCC(O)/C=C/C=C\C/C=C\C/C=C\CCCCCO.CC1=C(C)C=C2C(=C1)/N=C1/C(=O)[N-]C(=O)N=C1N2C[C@H](O)[C@H](O)[C@H](O)COP(=O)([O-])[O-].[H]O[H].[H+]
Status: approved, chemically balanced.
Gene Ontology function: GO:0097265 5(S)-hydroxyeicosatetraenoic acid dehydrogenase activity

Enzymes curated in Swiss-Prot (2 proteins, 2 organisms):
- Homo sapiens (Human): CYP4F3, Cytochrome P450 4F3 (Q08477; physiological direction left-to-right; experimental; PMID:15364545, PMID:9675028)
- Rattus norvegicus (Rat): Cyp4f1, Cytochrome P450 4F1 (P33274; physiological direction left-to-right; experimental; PMID:10486137)

Literature: PMID:9675028, PMID:15364545, PMID:10486137
